# fatty acid synthase complex
Organism: Saccharomyces cerevisiae S288C
Source: CYC2008 curated catalogue

Subunits:
- FAS1
- FAS2

Method: Co-purification
References: PMID 350874